CPT1, diacylglycerol cholinephosphotransferase (Saccharomyces cerevisiae S288c)
============================================================

Lipid-related gene in the LIPID MAPS Proteome Database (LMP006815). Gene ID 855593. UniProt P17898.

Synonyms: -
Alternate names: diacylglycerol cholinephosphotransferase
EC Number: 2.7.8.2
Biophysicochemical Properties: Kinetic parameters: KM=100 uM for CDP-choline {ECO:0000269 PubMed:1847919}; KM=137 uM for CDP-dimethylethanolamine {ECO:0000269 PubMed:1847919}; Vmax=0.2 nmol/min/mg enzyme for CDP-choline {ECO:0000269 PubMed:1847919}; Vmax=0.07 nmol/min/mg enzyme for CDP-dimethylethanolamine {ECO:0000269 PubMed:1847919};
Catalytic Activity: CDP-choline + 1,2-diacyl-sn-glycerol = CMP + a phosphatidylcholine. {ECO:0000269 PubMed:15225629, ECO:0000269 PubMed:1847919}.
Cofactor: Name=Mg(2+); Xref=ChEBI:CHEBI:18420; Evidence={ECO:0000269 PubMed:1847919};
Enzyme Regulation: Requires a divalent cation activator, and is inhibited by CMP. Activated by phospholipids, especially phosphatidylcholine. {ECO:0000269 PubMed:1847919}.
Function: Catalyzes the final step in the CDP-choline route leading to phosphatidylcholin (PC). Preferentially uses CDP- monomethylethanolamine as aminoalcohol substrate. Shows highest activity toward di- and mono-unsaturated diacylglycerol species as lipid substrates. The CDP-choline pathway only contributes to net PC synthesis if exogenous choline is present. In its absence, this pathway recycles choline from PC turnover and may contribute to maintaining the proper PC species composition. {ECO:0000269 PubMed:15225629, ECO:0000269 PubMed:1847919, ECO:0000269 PubMed:3029130, ECO:0000269 PubMed:7961445, ECO:0000269 PubMed:7961735}.
Induction: Repressed by inositol. {ECO:0000269 PubMed:7961831}.
Pathway: Phospholipid metabolism; phosphatidylcholine biosynthesis; phosphatidylcholine from phosphocholine: step 2/2.
Similarity: Belongs to the CDP-alcohol phosphatidyltransferase class-I family. {ECO:0000305}.
Subcellular Location: Microsome membrane; Multi-pass membrane protein. Endoplasmic reticulum membrane; Multi-pass membrane protein. Mitochondrion outer membrane; Multi-pass membrane protein.
BioCyc pathways: phosphatidylcholine resynthesis via glycerophosphocholine
GO function: diacylglycerol cholinephosphotransferase activity (IDA); metal ion binding (IEA)
GO process: CDP-choline pathway (IDA)
GO component: endoplasmic reticulum (IEA); Golgi apparatus (IDA); integral component of membrane (IEA); mitochondrial outer membrane (IDA)
Domains: CDP-alcohol phosphatidyltransferase; Choline/ethanolamine phosphotransferase